MNXR170137: reaction in the MetaNetX namespace

Reaction: deoxycholoyl-CoA + beta-muricholate = deoxycholate + beta-muricholoyl-CoA
Mass and charge balanced.

The same reaction in each source database:
- Rhea 53784: beta-muricholate + deoxycholoyl-CoA = beta-muricholoyl-CoA + deoxycholate
